Pathway: tetrahydrofolate interconversion
Organism: Neisseria gonorrhoeae (strain NCCP11945)

Class: One-carbon metabolism

Member: Formate--tetrahydrofolate ligase, gene fhs (NGK_0086), UniProt B4RP08, EC 6.3.4.3
  (6S)-5,6,7,8-tetrahydrofolate + formate + ATP = (6R)-10-formyltetrahydrofolate + ADP + phosphate [RHEA:20221]
  Evidence for the pathway: by sequence model
Member: Bifunctional protein FolD, gene folD (NGK_2241), UniProt B4RQN5, EC 1.5.1.5, 3.5.4.9
  (6R)-5,10-methylene-5,6,7,8-tetrahydrofolate + NADP(+) = (6R)-5,10-methenyltetrahydrofolate + NADPH [RHEA:22812]
  (6R)-5,10-methenyltetrahydrofolate + H2O = (6R)-10-formyltetrahydrofolate + H(+) [RHEA:23700]
  Evidence for the pathway: by sequence model
Member: Serine hydroxymethyltransferase, gene glyA (NGK_0939), UniProt B4RLC9, EC 2.1.2.1
  (6R)-5,10-methylene-5,6,7,8-tetrahydrofolate + glycine + H2O = (6S)-5,6,7,8-tetrahydrofolate + L-serine [RHEA:15481]
  Cofactors: pyridoxal 5'-phosphate
  Location: Cytoplasm
  Function: Catalyzes the reversible interconversion of serine and glycine with tetrahydrofolate (THF) serving as the one-carbon carrier. This reaction serves as the major source of one-carbon groups required for the biosynthesis of purines, thymidylate, methionine, and other important biomolecules. Also exhibits THF-independent aldolase activity toward beta-hydroxyamino acids, producing glycine and aldehydes, via a retro-aldol mechanism.
  Evidence for the pathway: by sequence model
